EC 1.1.99.3: gluconate 2-dehydrogenase (acceptor) (BRENDA)
Synonyms: 2-ketogluconate reductase, Cj0414/Cj0415, D-gluconate 2-dehydrogenase, D-gluconate dehydrogenase, D-gluconate dehydrogenase, 2-keto-D-gluconate yielding, dehydrogenase, gluconate 2-, FAD-GADH, flavin adenine dinucleotide-containing GA 2-dehydrogenase, GA dehdrogenase, GA-2-DH, GA2DH, GADH, gluconate dehydrogenase, gluconate oxidase, gluconate-2-dehydrogenase, gluconic acid dehydrogenase, gluconic dehydrogenase
MetaCyc pathways: L-ascorbate biosynthesis VIII (engineered pathway); glucose degradation (oxidative)
BRENDA pathways: ketogluconate metabolism
KEGG pathways: Microbial metabolism in diverse environments; Pentose phosphate pathway

Stowers, M.D.; Elkan, G.H. Gluconate catabolism in cowpea rhizobia: evidence for a ketogluconate pathway (1984), Arch. Microbiol., 137, 3-9.
Organisms: Rhizobium sp.
Natural substrates and products: D-gluconate + acceptor -> 2-oxogluconate + reduced acceptor (one of the key enzymes of gluconate catabolism)

Ramakrishnan, T.; Campbell, J.J.R. Gluconic dehydrogenase of Pseudomonas aeruginosa (1955), Biochim. Biophys. Acta, 17, 122-127.
Organisms: Pseudomonas aeruginosa
Substrates and products: D-gluconate + 2,6-dichlorophenolindophenol -> 2-oxogluconate + ?
Stability: dialysis against distilled water causes gradual loss of activity after 8 to 10 h. Dialysis against neutral phosphate buffer or Tris buffer for 24 h in the cold does not produce a loss of activity
Storage: -10°C, Tris buffer, pH 7.0, stable for several weeks; 4°C, Tris buffer, pH 7.0, stable for 3-4 days

Shinagawa, E.; Matsushita, K.; Adachi, O.; Ameyama, M. Membrane-bound D-gluconate dehydrogenase of Serratia marcescens: purification and properties (1978), Agric. Biol. Chem., 42, 2355-2361.
Organisms: Serratia marcescens
Substrates and products: D-gluconate + 2,6-dichlorophenolindophenol -> 2-oxogluconate + ?
Cofactors: cytochrome c1 (dehydrogenase protein is tightly bound to cytochrome c1 component)
Inhibitors (-): oxamate (1 mM, 91% loss of activity); pyruvate; Quinacrine hydrochloride (1 mM, 10% loss of activity); Quinine hydrochloride (1 mM, 42% loss of activity)
KM: 0.8 mM for D-gluconate
Specific activity: 502 µmol/min/mg
Localisation: membrane
Subunits: trimer (1 * 15500 + 1 * 52500 + 1 * 68000, SDS-PAGE)
Molecular weight: 15500 Da (1 * 15500 + 1 * 52500 + 1 * 68000, SDS-PAGE); 52500 Da (1 * 15500 + 1 * 52500 + 1 * 68000, SDS-PAGE); 68000 Da (1 * 15500 + 1 * 52500 + 1 * 68000, SDS-PAGE); 136000 Da (gel filtration)
pH optimum: 5
pH range: 4-6 (pH 4.0: about 40% of maximal activity, pH 6.0: about 60% of maximal activity)
Temperature optimum: 40 °C
pH stability: 4.5-7 (5°C, 16 h, stable)
Thermal stability: 35 °C (10 min, stable below); 50 °C (10 min, about 50% loss of activity); 60 °C (10 min, about 90% loss of activity)

Matsushita, K.; Shinagawa, E.; Adachi, O.; Ameyama, M. Membrane-bound D-gluconate dehydrogenase from Pseudomonas aeruginosa. Purification and structure of cytochrome-binding form (1979), J. Biochem., 85, 1173-1181.
Organisms: Pseudomonas aeruginosa
Substrates and products: D-gluconate + 2,6-dichlorophenolindophenol -> 2-oxogluconate + ?
Cofactors: cytochrome c1 (contains a cytochrome c1, c-554(551), which might by a diheme cytochrome); flavin (contains covalently bound flavin)
Activators (+): cardiolipin (stimulates in presence of Triton X-100)
Specific activity: 561.5 µmol/min/mg
Localisation: membrane
Subunits: in absence of Triton X-100 the enzyme becomes dimeric; trimer (1 * 22000, subunit of unclear function, + 1 * 50000, cytochrome c1, + 1 * 66000, flavoprotein, SDS-PAGE)
Molecular weight: 22000 Da (1 * 22000, subunit of unclear function, + 1 * 50000, cytochrome c1, + 1 * 66000, flavoprotein, SDS-PAGE); 50000 Da (1 * 22000, subunit of unclear function, + 1 * 50000, cytochrome c1, + 1 * 66000, flavoprotein, SDS-PAGE); 66000 Da (1 * 22000, subunit of unclear function, + 1 * 50000, cytochrome c1, + 1 * 66000, flavoprotein, SDS-PAGE); 124000-131000 Da (sucrose density gradient centrifugation); 132000-138000 Da (non-denaturing PAGE)

Matsushita, K.; Shinagawa, E.; Ameyama, M. D-Gluconate dehydrogenase from bacteria, 2-keto-D-gluconate-yielding, membrane-bound (1982), Methods Enzymol., 89, 187-193.
Organisms: Klebsiella pneumoniae, Pseudomonas aeruginosa, Pseudomonas fluorescens, Serratia marcescens
Substrates and products: D-gluconate + 2,6-dichlorophenolindophenol -> 2-oxogluconate + ? [Pseudomonas fluorescens, Pseudomonas aeruginosa, Serratia marcescens, Klebsiella pneumoniae]; D-gluconate + ferricyanide -> 2-oxogluconate + ferrocyanide [Pseudomonas fluorescens, Pseudomonas aeruginosa, Klebsiella pneumoniae]
Cofactors: 8alpha-(N1-histidyl)-FAD (prosthetic group) [Pseudomonas fluorescens]; heme (contains 16.8 nmol of heme per mg of protein) [Klebsiella pneumoniae]; heme (contains 14.6 nmol of heme per mg of protein) [Pseudomonas fluorescens]
Inhibitors (-): oxalate [Klebsiella pneumoniae, Pseudomonas aeruginosa]; oxamate [Klebsiella pneumoniae, Pseudomonas aeruginosa, Serratia marcescens]; pyruvate [Klebsiella pneumoniae, Pseudomonas aeruginosa, Serratia marcescens]
Ki: 0.8 mM for oxamate [Klebsiella pneumoniae]; 2.8 mM for oxalate [Klebsiella pneumoniae]; 18.3 mM for pyruvate [Klebsiella pneumoniae]
KM: 0.3 mM for D-gluconate (pH 6) [Pseudomonas fluorescens]; 0.8 mM for D-gluconate [Serratia marcescens]; 0.8 mM for D-gluconate (pH 6) [Pseudomonas aeruginosa, Klebsiella pneumoniae]; 2.9 mM for D-gluconate (pH 4) [Klebsiella pneumoniae]
Specific activity: 470 µmol/min/mg [Pseudomonas fluorescens]; 513 µmol/min/mg [Klebsiella pneumoniae]
Subunits: trimer [Pseudomonas aeruginosa, Serratia marcescens]; trimer (1 * 22000 + 1 * 52000 + 1 * 66000, SDS-PAGE) [Klebsiella pneumoniae]; trimer (1 * 21700 + 1 * 47500 + 1 * 66500, SDS-PAGE) [Pseudomonas fluorescens]
Molecular weight: 21700 Da (1 * 21700 + 1 * 47500 + 1 * 66500, SDS-PAGE) [Pseudomonas fluorescens]; 22000 Da (1 * 22000 + 1 * 52000 + 1 * 66000, SDS-PAGE) [Klebsiella pneumoniae]; 47500 Da (1 * 21700 + 1 * 47500 + 1 * 66500, SDS-PAGE) [Pseudomonas fluorescens]; 52000 Da (1 * 22000 + 1 * 52000 + 1 * 66000, SDS-PAGE) [Klebsiella pneumoniae]; 66000 Da (1 * 22000 + 1 * 52000 + 1 * 66000, SDS-PAGE) [Klebsiella pneumoniae]; 66500 Da (1 * 21700 + 1 * 47500 + 1 * 66500, SDS-PAGE) [Pseudomonas fluorescens]
pH optimum: 4 (reaction with ferricyanide) [Klebsiella pneumoniae]; 5 [Serratia marcescens]; 5 (reaction with ferricyanide) [Pseudomonas fluorescens]

Shinagawa, E.; Matsushita, K.; Adachi, O.; Ameyama, M. D-Gluconate dehydrogenase, 2-keto-D-gluconate yielding, from Gluconobacter dioxyacetonicus: purification and characterization (1984), Agric. Biol. Chem., 48, 1517-1522.
Organisms: Gluconobacter oxydans
Substrates and products: D-gluconate + ferricyanide -> 2-oxogluconate + ferrocyanide; D-gluconate + phenazine methosulfate -> 2-oxogluconate + ?
Cofactors: flavin (contains covalently bound flavin); heme (enzyme contains 2 mol of heme per mol of enzyme)
KM: 2.2 mM for D-gluconate
Specific activity: 237 µmol/min/mg
Subunits: trimer (1 * 21000 + 1 * 45000 + 1 * 64000, SDS-PAGE)
Molecular weight: 21000 Da (1 * 21000 + 1 * 45000 + 1 * 64000, SDS-PAGE); 45000 Da (1 * 21000 + 1 * 45000 + 1 * 64000, SDS-PAGE); 64000 Da (1 * 21000 + 1 * 45000 + 1 * 64000, SDS-PAGE)
pH optimum: 6
Temperature optimum: 40 °C

Matsushita, K.; Shinagawa, E.; Adachi, O.; Ameyama, M. Membrane-bound D-gluconate dehydrogenase from Pseudomonas aeruginosa. Its kinetic properties and a reconstitution of gluconate oxidase (1979), J. Biochem., 86, 249-256.
Organisms: Pseudomonas aeruginosa
Substrates and products: D-gluconate + 2,6-dichlorophenolindophenol -> 2-oxogluconate + ?; D-gluconate + coenzyme Q1 -> 2-oxogluconate + ?; D-gluconate + ferricyanide -> 2-oxogluconate + ferrocyanide; D-gluconate + phenazine methosulfate -> 2-oxogluconate + ?; no activity with menadione
Inhibitors (-): 2-oxogluconate (competitive); o-benzoquinone (0.5 mM, complete inhibition); oxalate (mixed-type); oxamate (6.7 mM, 97% inhibition, non-competitive); pyruvate (competitive); Quinine hydrochloride (1.0 mM, 55% loss of activity)
Ki: 0.07 mM for oxamate (pH 5.0); 0.6 mM for oxamate (pH 6.0); 2.9 mM for oxalate (pH 6.0); 4.6 mM for pyruvate (pH 5.0); 17.9 mM for pyruvate (pH 6.0); 29 mM for 2-oxo-D-gluconate (pH 5.0); 123 mM for 2-oxo-D-gluconate (pH 6.0)
KM: 0.11 mM for coenzyme Q1; 0.15 mM for phenazine methosulfate; 0.21 mM for 2,6-dichlorophenolindophenol; 0.8 mM for D-gluconate (pH 6); 2.5 mM for ferricyanide; 3.2 mM for D-gluconate (pH 5.0)
Localisation: membrane (reconstitutive experiments on the enzyme with membrane fraction from which the enzyme has been solubilized and removed)
pH optimum: 5 (reaction with ferricyanide); 5.5 (reaction with coenzyme Q1); 6 (phenazine methosulfate)
Temperature optimum: 30 °C
Thermal stability: 50 °C (5 min, complete inactivation)

Yum, D.Y.; Lee, Y.P.; Pan, J.G. Cloning and expression of a gene cluster encoding three subunits of membrane-bound gluconate dehydrogenase from Erwinia cypripedii ATCC 29267 in Escherichia coli (1997), J. Bacteriol., 179, 6566-6572.
Organisms: Pantoea cypripedii
Protein: ATCC 29267
Substrates and products: D-gluconate + 2,6-dichlorophenolindophenol -> 2-oxogluconate + ?
Subunits: trimer (1 * 24000, subunit of unknown function, + 1 * 47000, cytochrome c subunit, + 1 * 68000, dehydrogenase subunit, calculation from nucleotide sequence, SDS-PAGE)
Molecular weight: 24000 Da (1 * 24000, subunit of unknown function, + 1 * 47000, cytochrome c subunit, + 1 * 68000, dehydrogenase subunit, calculation from nucleotide sequence, SDS-PAGE); 47000 Da (1 * 24000, subunit of unknown function, + 1 * 47000, cytochrome c subunit, + 1 * 68000, dehydrogenase subunit, calculation from nucleotide sequence, SDS-PAGE); 68000 Da (1 * 24000, subunit of unknown function, + 1 * 47000, cytochrome c subunit, + 1 * 68000, dehydrogenase subunit, calculation from nucleotide sequence, SDS-PAGE)
Cloning: expression of a gene cluster encoding three subunits of membrane-bound gluconate dehydrogenase

Elfari, M.; Ha, S.W.; Bremus, C.; Merfort, M.; Khodaverdi, V.; Herrmann, U.; Sahm, H.; Gorisch, H. A Gluconobacter oxydans mutant converting glucose almost quantitatively to 5-keto-D-gluconic acid (2005), Appl. Microbiol. Biotechnol., 66, 668-674.
Organisms: Gluconobacter oxydans
Protein: ga2DH (Q6B3Y5)
Natural substrates and products: D-gluconate + FAD -> 2-dehydro-D-gluconate + FADH2
Localisation: membrane (membrane bound)
Names used: GA-2-DH

Banta, S.; Boston, M.; Jarnagin, A.; Anderson, S. Mathematical modeling of in vitro enzymatic production of 2-keto-L-gulonic acid using NAD(H) or NADP(H) as cofactors (2002), Metab. Eng., 4, 273-284.
Organisms: Pantoea agglomerans
Natural substrates and products: D-gluconate + acceptor -> 2-dehydro-D-gluconate + reduced acceptor
Localisation: membrane
Names used: GA dehdrogenase; GADH

Toyama, H.; Furuya, N.; Saichana, I.; Ano, Y.; Adachi, O.; Matsushita, K. Membrane-bound, 2-keto-D-gluconate-yielding D-gluconate dehydrogenase from Gluconobacter dioxyacetonicus IFO 3271: molecular properties and gene disruption (2007), Appl. Environ. Microbiol., 73, 6551-6556.
Organisms: Gluconobacter oxydans
Protein: IFO 3271
Substrates and products: D-gluconate + ferricyanide -> 2-dehydro-D-gluconate + ferrocyanide
Cofactors: FAD
Specific activity: 149 µmol/min/mg
Localisation: membrane (bound to)
Names used: FAD-GADH; flavin adenine dinucleotide-containing GA 2-dehydrogenase

Saichana, I.; Moonmangmee, D.; Adachi, O.; Matsushita, K.; Toyama, H. Screening of thermotolerant Gluconobacter strains for production of 5-keto-D-gluconic acid and disruption of flavin adenine dinucleotide-containing D-gluconate dehydrogenase (2009), Appl. Environ. Microbiol., 75, 4240-4247.
Organisms: Gluconobacter sp., Gluconobacter sp. THE42
Natural substrates and products: D-gluconate + FAD -> 2-dehydro-D-gluconate + FADH2 [Gluconobacter sp., Gluconobacter sp. THE42]
Cofactors: FAD [Gluconobacter sp.]; heme [Gluconobacter sp.]
Localisation: membrane [Gluconobacter sp.]
pH optimum: 5 (activity assay) [Gluconobacter sp.]
Temperature optimum: 25 °C (activity assay) [Gluconobacter sp.]
Cloning: into the pGEM-T easy vector for sequencing [Gluconobacter sp.]
Names used: D-gluconate dehydrogenase [Gluconobacter sp.]; GADH [Gluconobacter sp.]

Tsujimura, S.; Abo, T.; Matsushita, K.; Ano, Y.; Kano, K. Direct electron transfer reaction of D-gluconate 2-dehydrogenase adsorbed on bare and thiol-modified gold electrodes (2008), Electrochemistry, 76, 549-551.
Organisms: Gluconobacter frateurii, Gluconobacter frateurii NBRC 3271
Protein: NBRC 3271 [Gluconobacter frateurii, Gluconobacter frateurii NBRC 3271]
Natural substrates and products: D-gluconate + acceptor -> 2-dehydro-D-gluconate + reduced acceptor [Gluconobacter frateurii, Gluconobacter frateurii NBRC 3271]
Cofactors: heme c [Gluconobacter frateurii]
Specific activity: 150 µmol/min/mg [Gluconobacter frateurii]
Localisation: membrane [Gluconobacter frateurii]
pH optimum: 4 (direct electron transfer-type bioelectrocatalytic oxidation of D-gluconate is observed at pH 4.0) [Gluconobacter frateurii]
Names used: D-gluconate 2-dehydrogenase [Gluconobacter frateurii]; GADH [Gluconobacter frateurii]

Pajaniappan, M.; Hall, J.E.; Cawthraw, S.A.; Newell, D.G.; Gaynor, E.C.; Fields, J.A.; Rathbun, K.M.; Agee, W.A.; Burns, C.M.; Hall, S.J.; Kelly, D.J.; Thompson, S.A. A temperature-regulated Campylobacter jejuni gluconate dehydrogenase is involved in respiration-dependent energy conservation and chicken colonization (2008), Mol. Microbiol., 68, 474-491.
Organisms: Campylobacter jejuni, Campylobacter jejuni 81-176
Protein: Cj0414 (Q0PB96), Cj0415 (Q0PB95) (subunit Cj0414 and subunit Cj0415) [Campylobacter jejuni, Campylobacter jejuni 81-176]
Natural substrates and products: D-gluconate + acceptor -> 2-dehydro-D-gluconate + reduced acceptor [Campylobacter jejuni, Campylobacter jejuni 81-176]; D-gluconate + oxidized 2,6-dichlorophenolindophenol -> 2-dehydro-D-gluconate + reduced 2,6-dichlorophenolindophenol (activity assay, reaction mixture contains the potential electron acceptors 2,6-dichlorophenolindolphenol, DCIP, and phenazine methosulphate, PMS) [Campylobacter jejuni, Campylobacter jejuni 81-176]
Cofactors: a putative NAD, FAD binding site is located within the first 48 amino acids of Cj0415 [Campylobacter jejuni]
Specific activity: 0.0013 µmol/min/mg (cells grown at 37°C, Cj0415 mutant) [Campylobacter jejuni]; 0.0019 µmol/min/mg (cells grown at 42°C, Cj0414 mutant) [Campylobacter jejuni]; 0.0026 µmol/min/mg (cells grown at 37°C, Cj0414 mutant) [Campylobacter jejuni]; 0.0045 µmol/min/mg (cells grown at 42°C, Cj0415 mutant) [Campylobacter jejuni]; 0.0141 µmol/min/mg (cells grown at 37°C, wild type) [Campylobacter jejuni]; 0.0333 µmol/min/mg (cells grown at 42°C, wild type) [Campylobacter jejuni]
Expression: up-regulated (Cj0414 and Cj0415 are 3.4 and 2.9fold more highly expressed at 42°C compared to 37°C, respectively) [Campylobacter jejuni]
Localisation: cytoplasm [Campylobacter jejuni]; membrane [Campylobacter jejuni]
Variants: 81-176cj0414 (mutant, lacking the expression of the Cj0414 subunit) [Campylobacter jejuni]; 81-176cj0415 (mutant, lacking the expression of the Cj0415 subunit) [Campylobacter jejuni]
Subunits: heterodimer (Cj0414 and Cj0415 subunit) [Campylobacter jejuni]
Molecular weight: 26900 Da (predicted, subunit Cj0414) [Campylobacter jejuni]; 63700 Da (predicted, subunit Cj0415) [Campylobacter jejuni]
pH optimum: 6 (activity assay) [Campylobacter jejuni]
Temperature optimum: 25 °C (activity assay) [Campylobacter jejuni]
pI: 5.5 (predicted, subunit Cj0414) [Campylobacter jejuni]; 8.8 (predicted, subunit Cj0415) [Campylobacter jejuni]
Cloning: the cj0414-cj0415 PCR product is subcloned into pCRII-TOPO, cj0414 and cj0415 are cloned into the vector pBluescript II [Campylobacter jejuni]
Names used: Cj0414/Cj0415 (subunit Cj0414 and subunit Cj0415) [Campylobacter jejuni]; GADH [Campylobacter jejuni]; gluconate dehydrogenase [Campylobacter jejuni]

Li, K.; Mao, X.; Liu, L.; Lin, J.; Sun, M.; Wei, D.; Yang, S. Overexpression of membrane-bound gluconate-2-dehydrogenase to enhance the production of 2-keto-D-gluconic acid by Gluconobacter oxydans (2016), Microb. Cell Fact., 15, 121.
Organisms: Gluconobacter oxydans, Gluconobacter oxydans DSM 2003
Substrates and products: D-gluconate + acceptor -> 2-dehydro-D-gluconate + reduced acceptor [Gluconobacter oxydans, Gluconobacter oxydans DSM 2003]
Localisation: membrane [Gluconobacter oxydans]
Names used: GA2DH [Gluconobacter oxydans]; gluconate-2-dehydrogenase [Gluconobacter oxydans]